Reaction: dibekacin + GTP + 4 H(+) = GDP + dibekacin 2''-phosphate
Mass and charge balanced.

The same reaction in each source database:
- MetaCyc: GTP + dibekacin => dibekacin 2''-phosphate + GDP + H+
- ModelSEED: GTP + dibekacin = GDP + H+ + dibekacin 2''-phosphate

Names: aminoglycoside 2''-phosphotransferase
EC numbers: 2.7.1.190 (aminoglycoside 2''-phosphotransferase)
Source identifiers: MetaCyc RXN-16733, ModelSEED rxn44450
MetaNetX MNXR120335
